Caption: Expressional analysis of genes involved in the biosynthesis of melatonin and its isomers in two tissues (leaf, fruit) of two mulberry varieties sampled in 2017. (A) Biosynthetic pathway of melatonin. (B) The expression profiles of genes involved in the biosynthesis of melatonin and its isomers. BYH represents the “Baiyuhuang” variety; DS represents the “Dashi” variety. Data are means ± SDs (n = 3).
Paper: Molecular Mechanisms Underlying the Biosynthesis of Melatonin and Its Isomer in Mulberry. Sha Zheng, et al. Front Plant Sci. 2021;12:708752. PMC8526549, F3
Pathway figure: Molecular Mechanisms Underlying the Biosynthesis of Melatonin and Its Isomer in Mulberry
